Toluene Degradation

ModelSEED biochemistry holds 70 reactions in this class.

Broader classes: Aromatic Compound Degradation; Degradation/Utilization/Assimilation

Pathways whose reactions all fall in this class (26):
- 2,4-xylenol degradation to protocatechuate (7 reactions)
- 2-hydroxypenta-2,4-dienoate degradation (4 reactions)
- 3-oxoadipate degradation (2 reactions)
- 4-methylphenol degradation to protocatechuate (4 reactions)
- benzoate degradation I (aerobic) (2 reactions)
- benzoyl-CoA degradation II (anaerobic) (8 reactions)
- catechol degradation I (meta-cleavage pathway) (7 reactions)
- catechol degradation II (meta-cleavage pathway) (11 reactions)
- catechol degradation to 2-hydroxypentadienoate I (3 reactions)
- catechol degradation to 2-hydroxypentadienoate II (7 reactions)
- glutaryl-CoA degradation (6 reactions)
- meta cleavage pathway of aromatic compounds (15 reactions)
- protocatechuate degradation II (ortho-cleavage pathway) (4 reactions)
- superpathway of aerobic toluene degradation (41 reactions)
- toluene degradation I (aerobic) (via o-cresol) (10 reactions)
- toluene degradation II (aerobic) (via 4-methylcatechol) (10 reactions)
- toluene degradation III (aerobic) (via p-cresol) (12 reactions)
- toluene degradation IV (aerobic) (via catechol) (19 reactions)
- toluene degradation to 2-hydroxypentadienoate (via 4-methylcatechol) (6 reactions)
- toluene degradation to 2-hydroxypentadienoate (via toluene-cis-diol) (6 reactions)
- toluene degradation to 2-hydroxypentadienoate I (via o-cresol) (6 reactions)
- toluene degradation to 4-methylphenol (2 reactions)
- toluene degradation to benzoate (4 reactions)
- toluene degradation to benzoyl-CoA (anaerobic) (8 reactions)
- toluene degradation V (aerobic) (via toluene-cis-diol) (10 reactions)
- toluene degradation VI (anaerobic) (22 reactions)